Text mining of the figure suggests these Mus musculus genes: Tag, pc, Ps

Caption: Phospholipid and TAG synthesis via G3P. The glycolytic intermediate G3P, can contribute to phospholipid and TAG synthesis following its initial conversion to DHAP. The nucleoside CTP is required for synthesis of all phospholipids except phosphatidic acid (PA). Key metabolites of this side pathway include PA and diacylglycerol (DAG). Note: not all intermediate steps are shown. CDP-DAG, cytidinediphosphate-diacylglycerol; CL, cardiolipin; LPA, lysophosphatidic acid; PC, phosphatidylcholine; PE, phosphatidylethanolamine; PG, phosphatidylglycerol; PI, phosphatidylinositol; PS, phosphatidylserine.
Paper: The Microenvironment Is a Critical Regulator of Muscle Stem Cell Activation and Proliferation. John H. Nguyen, et al. Front Cell Dev Biol. 2019;7:254. PMC6828616, F4
Pathway figure: Phospholipid and TAG synthesis via G3P
